Relations of Homo sapiens ACACA in Comparative Toxicogenomics Database, through Pathway Commons
Gene-to-gene relations here were derived automatically, often by joining two papers through a shared chemical. They need not mean that one gene acts on the other.

ACACA has its expression controlled by BRAF [PMID 29950559]; CES1 [PMID 25743752]; FASN; FGF2 [PMID 37664457]; INS [PMID 19724016, 33476690]; NOG [PMID 27188386]; NR1H3 [PMID 30003287]; TF [PMID 33476690].
ACACA has its state changed by AQP7 [PMID 11972053, 32406909]; AQP9 [PMID 11972053, 19341753, 32406909]; AS3MT [PMID 28537708, 32406909]; CNR2 [PMID 27234712]; CTSL [PMID 23968587, 32406909]; GSTO1 [PMID 16930657, 32406909]; IL6; INS; PKM [PMID 18482975]; PNP [PMID 12928150, 19248796, 32406909]; PRKAA1 [PMID 11052978, 14985505, 15024086, 15107497, 15371448, 15383373 and 122 more]; PRKAA2 [PMID 11052978, 14985505, 15024086, 15107497, 15371448, 15383373 and 122 more]; SIRT1 [PMID 18482975]; SLCO1B1 [PMID 16479312, 32406909].
ACACA is affected by (+)-pinoresinol [PMID 31610126]; 17beta-estradiol [PMID 23019147]; 17beta-hydroxy-5alpha-androstan-3-one [PMID 18801408, 29581250]; 2,3,7,8-tetrachlorodibenzodioxine [PMID 18336851, 20959002, 21215274, 21632981, 21724226, 22539624 and 4 more]; 2-methylcholine [PMID 21179406]; 3,3',5-triiodo-L-thyronine [PMID 33476690]; 3-isobutyl-1-methyl-7H-xanthine [PMID 33476690]; 5-aza-2'-deoxycytidine [PMID 23300844]; AICA ribonucleotide [PMID 15297373, 16020477, 16873680, 20080969, 25743752]; Aflatoxin B2 alpha [PMID 30157460]; Arsenic [PMID 25304211]; Bisphenol B [PMID 34186270]; CGP 52608 [PMID 28238834]; Chitosamine [PMID 22096489]; FR900359 [PMID 37730182]; GW 4064 [PMID 30611723]; Ganoderic acid A [PMID 29852127]; Glucosamine [PMID 22096489]; Glucose [PMID 18482975, 19071085, 19724016, 33838154]; Gold [PMID 36057382]; Lactic Acid [PMID 30851411]; N(alpha)-methyl-L-tryptophan [PMID 31054353]; Pachymic acid [PMID 35524978]; Resveratrol [PMID 17438283, 17464184, 18482975, 19071085, 20080969, 21778691 and 3 more]; Rosiglitazone [PMID 33476690].
ACACA is affected by Rosmarinic Acid [PMID 33476690]; S-allylcysteine [PMID 23465592]; acetylsalicylic acid [PMID 25743752]; acrolein [PMID 32699268]; aflatoxin B1 [PMID 20106945, 27153756]; all-trans-retinoic acid [PMID 23724009]; alpha-pinene [PMID 32699268]; amiodarone [PMID 19774075]; aristolochic acid A [PMID 33212167]; arsenite(3-) [PMID 23974009, 32406909]; azoxystrobin [PMID 24726979]; benzo[a]pyrene [PMID 20106945, 21632981, 21715664, 27901495, 32234424]; benzo[e]pyrene [PMID 30157460]; bisphenol A [PMID 20019905, 21932408, 24988533, 25047013, 27014939, 28796629 and 17 more]; bisphenol F [PMID 34186270]; brexpiprazole [PMID 37347510]; cadmium atom [PMID 36602393]; cadmium dichloride [PMID 24527689, 33127495]; caffeic acid [PMID 28576465]; caffeine [PMID 35688186]; caryophyllene [PMID 27234712]; cisplatin [PMID 19561079, 23300844, 25450742, 27594783]; cobalt dichloride [PMID 19320972, 24386269]; cordycepin [PMID 35732609]; cortisol [PMID 30776459, 33476690].
ACACA is affected by crizotinib [PMID 23707608]; curcumin [PMID 18790744, 19297423]; cyclosporin A [PMID 20106945, 25562108, 28903485]; cyhalothrin [PMID 36529352]; deoxypodophyllotoxin [PMID 30148990]; dexamethasone [PMID 33476690]; dicrotophos [PMID 28302478]; diosgenin [PMID 32347045]; dioxygen [PMID 26087400]; dorsomorphin [PMID 19625624, 21778691, 23465592, 27188386, 27234712, 32409581 and 2 more]; doxorubicin [PMID 29803840]; erlotinib hydrochloride [PMID 23707608]; ethanol [PMID 26115886, 29940154]; ethyl methanesulfonate [PMID 23649840]; fatty acid [PMID 32739470]; fenofibrate [PMID 24752549, 32730863]; formaldehyde [PMID 23649840]; fructose [PMID 32730863]; gadolinium atom [PMID 34878122]; hexadecanoic acid [PMID 30738135, 32730863]; hydrogen peroxide [PMID 15297373, 21179406]; indometacin [PMID 32535746, 36868495]; irinotecan [PMID 18927307]; isosilybin [PMID 36347319]; isotretinoin [PMID 20436886].
ACACA is affected by ivermectin [PMID 30738135, 32959892]; lipid [PMID 30140005]; loliolide [PMID 31610126]; metformin [PMID 16760380, 16873680, 20956498, 22492524, 29991592, 33838154 and 1 more]; methapyrilene [PMID 30157460]; methyl methanesulfonate [PMID 23649840]; niclosamide [PMID 22576131]; nicotinamide [PMID 18482975, 19071085]; nilotinib [PMID 23707608]; obeticholic acid [PMID 27939613]; oleic acid [PMID 30611723, 36529352]; orlistat [PMID 32347045, 33476690]; ozone [PMID 32699268]; perfluorobutyric acid [PMID 36251517]; perfluorooctanoic acid [PMID 17681415, 30657992, 36251517, 37236338]; phenylmercury acetate [PMID 26272509, 27188386]; protein kinase inhibitor [PMID 26670611]; pyruvic acid [PMID 19071085]; quercetin [PMID 19071085, 20596804, 26627467]; quinacrine [PMID 35724837]; raffinose [PMID 29458019]; rubimaillin [PMID 23466342]; sertraline [PMID 33124469]; silibinin [PMID 25294820]; sirtinol [PMID 23465592].
ACACA is affected by sulindac [PMID 32535746]; sunitinib [PMID 23707608, 31533062]; trametinib [PMID 29950559]; tunicamycin [PMID 22378314, 22414386]; urethane [PMID 28818685]; ursolic acid [PMID 24802810]; valproic acid [PMID 17963808, 23179753, 24489787, 25979313, 27188386, 28001369 and 3 more]; vanillic acid [PMID 36764371]; volatile organic compound [PMID 32699268]; zidovudine [PMID 20032539].
ACACA is in a complex with G3BP1; RORA.